Curated chemical-gene interactions, Comparative Toxicogenomics Database
Organism: organism not stated

Interactions in context:
- the compound binds to and results in increased activity of CHRNB4 protein (PMID 17115136)

Compound: 1-methyl-4-(2-chloro-4-hydroxyphenylthio)piperidine (MeSH C532668)
